Caption: Diagram summarizing the strategies utilized in the present study. A) Overexpression of gtt, epi, gdh, and kre genes to enhance the supply of the precursor TDP‐L‐rhamnose. B) Overexpression of the complete spinosad BGC via bacterial artificial chromosome (BAC) integration. C) Introduction of the ddTAG strategy to adjust metabolic flux. D) Introduction of the artificial NCM pathway to improve malonyl‐CoA flux. E) Knockout of competitive BGCs. F) Optimization of the fermentation process via bioreactor monitoring of pH, dissolved oxygen (DO), and temperature
Paper: Model‐Guided Systematic Metabolic Engineering for Enhanced Spinosad Biosynthesis in Saccharopolyspora spinosa NHF132. Shuliu Wang, et al. Adv Sci (Weinh). 2025 Dec;12(47). PMC12713090, F2
Pathway figure: Diagram summarizing the strategies utilized in the present study
